Decrease, Light harvest capacity leads to Decrease, Photosynthesis
Key event relationship 1666, AOP-Wiki
Upstream event: Decrease, Light harvest capacity
Downstream event: Decrease, Photosynthesis

Part of:
- Reduction in photophosphorylation leading to growth inhibition in aquatic plants (AOP 245)